CTP biosynthesis via de novo pathway in Saccharolobus islandicus (strain Y.N.15.51 / Yellowstone #2) (Sulfolobus islandicus)

Class: Pyrimidine metabolism

Sub-pathway: UDP from UMP (UMPK route)
Step 1 of 1: Uridylate kinase, gene pyrH (YN1551_1616), UniProt C3NHU4, EC 2.7.4.22
  UMP + ATP = UDP + ADP [RHEA:24400]
  Regulation: Inhibited by UTP.
  Location: Cytoplasm
  Evidence for the pathway: by sequence model
